Purine regulon
Photobacterium profundum SS9, RegPrecise 3

Biological process: Purine metabolism
Effector: Guanine; Adenine
Regulator family: RF00167
Regulog: Purine - Vibrionales
Regulator type: RNA regulatory element
Size: 1 genes in 1 operons
Method: comparative genomics reconstruction; positions are relative to the first gene's start codon

Regulated operons:
Operon add
  Element: GTAATAATGGGTAAA... at -179 (score 76.1)
  add (PBPRB1379): Adenosine deaminase (EC 3.5.4.4)
